Organism: Actinobacillus pleuropneumoniae (Haemophilus pleuropneumoniae)

Sub-pathway: hydrogen sulfide from sulfite (NADPH route)
Step 1 of 1: Sulfite reductase [NADPH] hemoprotein beta-component, gene cysI, UniProt Q8VSR0, EC 1.8.1.2
  hydrogen sulfide + 3 NADP(+) + 3 H2O = sulfite + 3 NADPH + 4 H(+) [RHEA:13801]
  Cofactors: siroheme, [4Fe-4S] cluster
  Function: Component of the sulfite reductase complex that catalyzes the 6-electron reduction of sulfite to sulfide. This is one of several activities required for the biosynthesis of L-cysteine from sulfate.
  Evidence for the pathway: by sequence model

Pathway: hydrogen sulfide biosynthesis (sulfur metabolism) in Actinobacillus pleuropneumoniae (Haemophilus pleuropneumoniae).
